lactose degradation I

Source: MetaCyc pathway diagram

Processes:
1. H2O + lactose 6'-phosphate => D-galactopyranose 6-phosphate + D-glucopyranose
   catalysed by: LacG (inhibited by Mn2+, Hg2+, Cu2+)
2. D-galactopyranose 6-phosphate <=> D-tagatofuranose 6-phosphate
   catalysed by: D-galactose-6-phosphate isomerase (LacA, LacB)
3. ATP + D-tagatofuranose 6-phosphate => D-tagatofuranose 1,6-bisphosphate + H+ + ADP
   catalysed by: PfkB; PfkA; LacC (needs or is activated by Mg2+, ammonium, K+, Cs+, Rb+) (inhibited by Na+, Li+)
4. D-tagatofuranose 1,6-bisphosphate => D-glyceraldehyde 3-phosphate + DHAP
   catalysed by: tagatose-1,6-bisphosphate aldolase 1 (Kba, KbaZ); D-tagatose-1,6-bisphosphate aldolase (KbaZ, KbaY); tagatose-1,6-bisphosphate aldolase 2 (GatY, GatZ); LacD (inhibited by sodium tetrahydridoborate)

Identifier: LACTOSECAT-PWY
